# Histidine Biosynthesis (SMP0000830, PW000810)

Organism: Escherichia coli
Category: Metabolite Pathway / Metabolic

## Summary
Histidine biosynthesis starts with a product of PRPP biosynthesis pathway, phosphoribosyl pyrophosphate which interacts with a hydrogen ion through an ATP phosphoribosyltransferase resulting in an pyrophosphate and a phosphoribosyl-ATP. The phosphoribosyl-ATP interacts with water through a phosphoribosyl-AMP cyclohydrolase / phosphoribosyl-ATP pyrophosphatase resulting in the release of pyrophosphate, hydrogen ion and a phosphoribosyl-AMP. The same enzyme proceeds to interact with phosphoribosyl-AMP and water resulting in a 1-(5'-Phosphoribosyl)-5-amino-4-imidazolecarboxamide. The product is then isomerized by a N-(5'-phospho-L-ribosyl-formimino)-5-amino-1-(5'-phosphoribosyl)-4-imidazolecarboxamide isomerase resulting in a PhosphoribosylformiminoAICAR-phosphate, which reacts with L-glutamine through an imidazole glycerol phosphate synthase resulting in a L-glutamic acid, hydrogen ion, 5-aminoimidazole-4-carboxamide and a D-erythro-imidazole-glycerol-phosphate. D-erythro-imidazole-glycerol-phosphate reacts with a imidazoleglycerol-phosphate dehydratase / histidinol-phosphatase, dehydrating the compound and resulting in a imidazole acetol-phosphate. Next, imidazole acetol-phosphate reacts with L-glutamic acid through a histidinol-phosphate aminotransferase, releasing oxoglutaric acid and L-histidinol-phosphate. The latter compound interacts with water and a imidazoleglycerol-phosphate dehydratase / histidinol-phosphatase resulting in L-histidinol and phosphate. L-histidinol interacts with a NAD-driven histidinol dehydrogenase resulting in a Histidinal. Histidinal in turn reacts with water in a NAD driven histidinal dehydrogenase resulting in L-Histidine. L-Histidine then represses ATP phosphoribosyltransferase, regulation its own biosynthesis.

## Reactions
1. Phosphoribulosylformimino-AICAR-P + L-Glutamine => L-Glutamic acid + D-Erythro-imidazole-glycerol-phosphate + Hydrogen Ion + 5-Aminoimidazole-4-carboxamide; catalyst: imidazole glycerol phosphate synthase (hisH, hisF); EC 2.4.2.-
2. D-Erythro-imidazole-glycerol-phosphate => Water + Imidazole acetol-phosphate; catalyst: imidazoleglycerol-phosphate dehydratase / histidinol-phosphatase (hisB); EC 3.1.3.15
3. L-Glutamic acid + Imidazole acetol-phosphate => Oxoglutaric acid + L-histidinol-phosphate; catalyst: histidinol-phosphate aminotransferase (hisC); EC 2.6.1.9
4. Water + L-histidinol-phosphate => L-Histidinol + Phosphate; catalyst: imidazoleglycerol-phosphate dehydratase / histidinol-phosphatase (hisB)
5. NAD + L-Histidinol => NADH + Hydrogen Ion + Histidinal; catalyst: histidinal dehydrogenase / histidinol dehydrogenase (hisD); EC 1.1.1.23
6. Water + NAD + Histidinal => NADH + 2 Hydrogen Ion + L-Histidine; catalyst: histidinal dehydrogenase / histidinol dehydrogenase (hisD)
7. Hydrogen Ion + Phosphoribosyl pyrophosphate => Pyrophosphate + Phosphoribosyl-ATP; catalyst: ATP phosphoribosyltransferase (hisG); EC 2.4.2.17
8. Water + Phosphoribosyl-ATP => Hydrogen Ion + Phosphoribosyl-AMP + Pyrophosphate; catalyst: Histidine biosynthesis bifunctional protein hisIE (hisI); EC 3.5.4.19
9. Water + Phosphoribosyl-AMP => 1-(5'-Phosphoribosyl)-5-amino-4-imidazolecarboxamide; catalyst: Histidine biosynthesis bifunctional protein hisIE (hisI)
10. 1-(5'-Phosphoribosyl)-5-amino-4-imidazolecarboxamide => PhosphoribosylformiminoAICAR-phosphate; catalyst: 1-(5-phosphoribosyl)-5-[(5-phosphoribosylamino)methylideneamino] imidazole-4-carboxamide isomerase (hisA); EC 5.3.1.16

## Regulation
L-Histidine inhibits (-) ATP phosphoribosyltransferase (hisG)

## Linked pathways
PRPP Biosynthesis (SMP0000926) via Phosphoribosyl pyrophosphate

## Proteins
Histidinol dehydrogenase (hisD, P06988); Histidine biosynthesis bifunctional protein hisIE (hisI, P06989); Imidazole glycerol phosphate synthase subunit hisF (hisF, P60664); Imidazole glycerol phosphate synthase subunit hisH (hisH, P60595); ATP phosphoribosyltransferase (hisG, P60757); 1-(5-phosphoribosyl)-5-[(5-phosphoribosylamino)methylideneamino] imidazole-4-carboxamide isomerase (hisA, P10371); Histidine biosynthesis bifunctional protein hisB (hisB, P06987); Histidinol-phosphate aminotransferase (hisC, P06986)

## Metabolites
1-(5'-Phosphoribosyl)-5-amino-4-imidazolecarboxamide; 5-Aminoimidazole-4-carboxamide; D-Erythro-imidazole-glycerol-phosphate; Histidinal; Hydrogen Ion; Imidazole acetol-phosphate; L-Glutamic acid; L-Glutamine; L-Histidine; L-Histidinol; L-histidinol-phosphate; NAD; NADH; Oxoglutaric acid; Phosphate; Phosphoribosyl pyrophosphate; Phosphoribosyl-AMP; Phosphoribosyl-ATP; PhosphoribosylformiminoAICAR-phosphate; Phosphoribulosylformimino-AICAR-P; Pyrophosphate; Water

## References
PMID 13192138, PMID 13271397, PMID 3062174, PMID 8201624, PMID 9097040, PMID 3018428, PMID 9278503, PMID 3007936, PMID 2999081